Kera: innate immunity interactions
Curated in InnateDB. Organism: Mus musculus.

Cxcl1 interacts with Kera (physical association). coimmunoprecipitation, cornea, PMID 17911102